DNA replication factor C complex (Elg1p)
Organism: Saccharomyces cerevisiae S288C
Source: CYC2008 curated catalogue

Subunits:
- ELG1
- RFC2
- RFC3
- RFC4
- RFC5

Method: Affinity Capture-Western
References: PMID 12912927